BioModels BIOMD0000000616: Dunster2014 - WBC Interactions (Model1)

Organism: Homo sapiens
Publication: PMID 25053556
Annotated as: GO:0006954

Dunster2014 - WBC Interactions (Model1)
This is a sub-model of a three-step inflammatory response modelling study. The model includes distinct populations of white blood cells namely, macrophages and active and apoptotic neutrophil populations. Neutrophil apoptosis rate is predicted to be crucial for the qualitative nature of the system.
This model is described in the article:
The resolution of inflammation: a mathematical model of neutrophil and macrophage interactions.
Dunster JL, Byrne HM, King JR.
Bull. Math. Biol. 2014 Aug; 76(8): 1953-1980
Abstract:
There is growing interest in inflammation due to its involvement in many diverse medical conditions, including Alzheimer's disease, cancer, arthritis and asthma. The traditional view that resolution of inflammation is a passive process is now being superceded by an alternative hypothesis whereby its resolution is an active, anti-inflammatory process that can be manipulated therapeutically. This shift in mindset has stimulated a resurgence of interest in the biological mechanisms by which inflammation resolves. The anti-inflammatory processes central to the resolution of inflammation revolve around macrophages and are closely related to pro-inflammatory processes mediated by neutrophils and their ability to damage healthy tissue. We develop a spatially averaged model of inflammation centring on its resolution, accounting for populations of neutrophils and macrophages and incorporating both pro- and anti-inflammatory processes. Our ordinary differential equation model exhibits two outcomes that we relate to healthy and unhealthy states. We use bifurcation analysis to investigate how variation in the system parameters affects its outcome. We find that therapeutic manipulation of the rate of macrophage phagocytosis can aid in resolving inflammation but success is critically dependent on the rate of neutrophil apoptosis. Indeed our model predicts that an effective treatment protocol would take a dual approach, targeting macrophage phagocytosis alongside neutrophil apoptosis.

Compartments: Soft_Tissue (size 1) 

Species
- n: initial 0; BTO:0000130. Active neutrophils
- c: initial 0; UniProt P10145 CXCL8. Pro-inﬂammatory mediators
- a: initial 0; BTO:0000130. Apoptotic neutrophils
- m: initial 0; BTO:0000801. Macrophages

Reactions
1. R1: (nothing) => n
   modifier: c (raises the rate)
   rate = default_compartment * Function_for_R1(c, default_compartment)
2. R2: n => (nothing)
   rate = default_compartment * Function_for_R2(vt, default_compartment, n)
3. R3: (nothing) => a
   modifier: n (raises the rate)
   rate = default_compartment * Function_for_R3(vt, default_compartment, n)
4. R4: a => (nothing)
   rate = default_compartment * Function_for_R4(Gat, a, default_compartment)
5. R5: a => (nothing)
   modifier: m (raises the rate)
   rate = default_compartment * Function_for_R5(Tt, a, default_compartment, m)
6. R6: (nothing) => m
   modifier: c (raises the rate)
   rate = default_compartment * Function_for_R6(c, default_compartment)
7. R7: m => (nothing)
   rate = default_compartment * Function_for_R7(Gmt, default_compartment, m)
8. R8: (nothing) => c
   rate = default_compartment * Function_for_R8(time, A, t1, alt, default_compartment)
9. R9: (nothing) => c
   modifier: a (raises the rate)
   rate = default_compartment * Function_for_R9(Gat, Bat, a, default_compartment)
10. R10: c => (nothing)
   rate = default_compartment * Function_for_R10(c, default_compartment)

Functions
- Function_for_R2(ModelValue_4, default_compartment, n) = ModelValue_4 * n / default_compartment
- Function_for_R1(c, default_compartment) = c / default_compartment
- Function_for_R6(c, default_compartment) = c / default_compartment
- Function_for_R8(Dunster2014_Model1_WBC_Interactions, ModelValue_10, ModelValue_11, ModelValue_8, default_compartment) = ModelValue_8 * {sin(Dunster2014_Model1_WBC_Interactions)^2 if Dunster2014_Model1_WBC_Interactions < ModelValue_10 * pi; otherwise 0} * {1 if Dunster2014_Model1_WBC_Interactions < ModelValue_11; otherwise 0} / default_compartment
- Function_for_R5(ModelValue_6, a, default_compartment, m) = ModelValue_6 * m * a / default_compartment
- Function_for_R10(c, default_compartment) = c / default_compartment
- Function_for_R3(ModelValue_4, default_compartment, n) = ModelValue_4 * n / default_compartment
- Function_for_R4(ModelValue_5, a, default_compartment) = ModelValue_5 * a / default_compartment
- Function_for_R9(ModelValue_5, ModelValue_9, a, default_compartment) = ModelValue_5 * a^2 / (ModelValue_9^2 + a^2) / default_compartment
- Function_for_R7(ModelValue_7, default_compartment, m) = ModelValue_7 * m / default_compartment

Parameters
vt = 0.1; Gat = 1; Tt = 0.001; Gmt = 0.01; alt = 0.05; Bat = 0.1; A = 1; t1 = 10